Dcc (MGI:MGI:94869)
GO-CAM causal activity model. Organism: Mus musculus.

Annotated activities:
- Dcc acts causally upstream of or within spinal cord ventral commissure morphogenesis [mutant phenotype: PMID 9126737]
- Dcc acts causally upstream of or within dorsal/ventral axon guidance [mutant phenotype: PMID 17898206]
- Dcc acts causally upstream of or within neuron migration [mutant phenotype: PMID 16267219]
- Dcc acts causally upstream of or within anterior/posterior axon guidance (occurs in telencephalon) [mutant phenotype: PMID 18479186]
- Dcc acts causally upstream of or within anterior/posterior axon guidance (occurs in dorsal thalamus) [mutant phenotype: PMID 18479186]
- Dcc has protein binding; input Maz [physical interaction: PMID 11527412]
Other statements:
- Dcc (located in axon) [direct assay: PMID 9331350]